Chang2010_Reduced_Kidney_FBA (BioModels MODEL1011080004): Vitamin A Metabolism
Organism: Homo sapiens
9 reactions and 1 gene.

- H2O + NAD+ + Retinal ⇌ 2 H+ + NADH + Retinoate in the cytoplasm. retinaldehydrogenase (EC 1.2.1.36), no gene assigned.
- H2O + NADP+ + Retinal ⇌ 2 H+ + NADPH + Retinoate in the cytoplasm. retinaldehydrogenase(NADPH), no gene assigned.
- H+ + NADPH + O2 + Retinoate → H2O + 4 hydroxy retinoic acid + NADP+ in the cytoplasm. retinoicacidhydroxylation(P450) (EC 1.14.14.1), no gene assigned.
- O2 + 2 Retinoate → 2 4-oxo-retonoic acid in the cytoplasm. 4-oxo-retinoicacidformation(oxidation), no gene assigned.
- 4-oxo-retonoic acid ⇌ 13-cis-oxo-retinoic acid in the cytoplasm. 13-cis-4-oxo-retinoicacidisomerase, no gene assigned.
- Retinoate ⇌ 13-cis-retinoate in the cytoplasm. 13-cis-retinoicacidisomerase, encoded by (GSTM1) or (GSTM1).
- 2 13-cis-retinoate + O2 → 2 13-cis-oxo-retinoic acid in the cytoplasm. 13-cis-4-oxo-retinoicacidformation(oxidation), no gene assigned.
- H2O + NAD+ + cis-13-retinal ⇌ 13-cis-retinoate + 2 H+ + NADH in the cytoplasm. retinaldehydrogenase, no gene assigned.
- H2O + NADP+ + cis-13-retinal ⇌ 13-cis-retinoate + 2 H+ + NADPH in the cytoplasm. retinaldehydrogenase(NADPH), no gene assigned.